Ortholog: ubiquitin-conjugating enzyme E2 A
KEGG ortholog K10573
Symbol: UBE2A, UBC2, RAD6A
EC: 2.3.2.23

Pathways:
- Ubiquitin mediated proteolysis (map04120)

Diseases:
- X-linked syndromic intellectual developmental disorder (H00658)

Functional classification:
- KEGG Orthology (KO) > Brite Hierarchies > Protein families: genetic information processing > Ubiquitin system
- KEGG Orthology (KO) > Brite Hierarchies > Protein families: genetic information processing > DNA repair and recombination proteins
- Enzymes > 2. Transferases > 2.3  Acyltransferases > 2.3.2  Aminoacyltransferases > 2.3.2.23  E2 ubiquitin-conjugating enzyme
- Ubiquitin system > Ubiquitin-conjugating enzymes (E2) > Ubiquitin-conjugating enzymes
- DNA repair and recombination proteins > Eukaryotic type > TLS (translesion DNA synthesis) factors > Rad6 epistasis group

Genes in model organisms:
- Homo sapiens (human): UBE2A
- Mus musculus (house mouse): Ube2a
- Drosophila melanogaster (fruit fly): Ubc6
- Caenorhabditis elegans (nematode): ubc-1
- Saccharomyces cerevisiae (budding yeast): RAD6
- Arabidopsis thaliana (thale cress): UBC1, UBC2, UBC3
- Rattus norvegicus (rat): Ube2a
- Danio rerio (zebrafish): ube2al, ube2a
- Schizosaccharomyces pombe (fission yeast): rhp6
- Oryza sativa japonica (Japanese rice): 4334386, 4337993, 4342488

Cross-references:
- COG: COG5078
- GO: 0061631

References:
- David Y et al. The E2 ubiquitin-conjugating enzymes direct polyubiquitination to preferred lysines. J Biol Chem 285:8595-604 (2010) doi:10.1074/jbc.M109.089003
- Wood A et al. The Bur1/Bur2 complex is required for histone H2B monoubiquitination by Rad6/Bre1 and histone methylation by COMPASS. Mol Cell 20:589-99 (2005) doi:10.1016/j.molcel.2005.09.010
- Kao CF et al. Rad6 plays a role in transcriptional activation through ubiquitylation of histone H2B. Genes Dev 18:184-95 (2004) doi:10.1101/gad.1149604
